Type: synthetic organic

Targets:
- epidermal growth factor receptor [EGFR] (inhibitor, inhibition; pKi 7.1; human; PMID 9400019)
- fibroblast growth factor receptor 1 [FGFR1] (inhibitor, inhibition; pKi 7.4; human; PMID 9400019)
- platelet derived growth factor receptor beta [PDGFRB] (inhibitor, inhibition; pKi 7.0; human; PMID 9400019)
- protein kinase, membrane associated tyrosine/threonine 1 [PKMYT1] (inhibitor, inhibition; pIC50 7.1-8.1; human; PMID 11719452, 22189141)
- SRC proto-oncogene, non-receptor tyrosine kinase [SRC] (inhibitor, inhibition; pKi 8.1; human; PMID 9400019)
- WEE1 G2 checkpoint kinase [WEE1] (inhibitor, inhibition; pIC50 7.6; human; PMID 11719452)

Ligand: PD166285